Causal activity model. Organism: Mus musculus.

1. activity of Mir664 [direct assay: PMID 30323063]
   is causally upstream of or within, positive effect (+) myoblast proliferation [direct assay: PMID 30323063]

2. activity of Mir664 [direct assay: PMID 30323063]
   is causally upstream of or within, positive effect (+) gene expression [direct assay: PMID 30323063]

3. activity of Mir664 [direct assay: PMID 30323063]
   is causally upstream of or within mitotic cell cycle process [direct assay: PMID 30323063]

4. activity of Mir664 [direct assay: PMID 30323063]
   is causally upstream of or within, negative effect (-) gene expression [direct assay: PMID 30323063] (myogenic gene expression)

5. activity of Mir664 [direct assay: PMID 30323063]
   is causally upstream of or within, negative effect (-) myoblast differentiation [direct assay: PMID 30323063]

Gene products: Mir664

Model: mir664 PMID:30323063